Ortholog: feruloyl-CoA hydratase/lyase
KEGG ortholog K18383
Symbol: ferB
EC: 4.1.2.61

Reactions catalysed
Feruloyl-CoA + H2O <=> 4-Hydroxy-3-methoxyphenyl-beta-hydroxypropanoyl-CoA (R05772)
4-Hydroxy-3-methoxyphenyl-beta-hydroxypropanoyl-CoA <=> 4-Hydroxy-3-methoxy-benzaldehyde + Acetyl-CoA (R05773)
Feruloyl-CoA + H2O <=> 4-Hydroxy-3-methoxy-benzaldehyde + Acetyl-CoA (R12566)

Pathways
Aminobenzoate degradation (map00627)
Biosynthesis of various alkaloids (map00996)
Metabolic pathways (map01100)
Biosynthesis of secondary metabolites (map01110)
Microbial metabolism in diverse environments (map01120)

Functional classification
Enzymes > 4. Lyases > 4.1  Carbon-carbon lyases > 4.1.2  Aldehyde-lyases > 4.1.2.61  feruloyl-CoA hydratase/lyase

Cross-references
COG: COG1024
GO: 0050548 0050547

References
Gasson MJ et al. Metabolism of ferulic acid to vanillin. A bacterial gene of the enoyl-SCoA hydratase/isomerase superfamily encodes an enzyme for the hydration and cleavage of a hydroxycinnamic acid SCoA thioester. J Biol Chem 273:4163-70 (1998) PMID:9461612
